# PKC

Organism: Chironomus tentans OX=7153
Source: iPTMnet
Note: the organism is that of the substrates

Substrates (phosphorylation sites) (1):
- Q23794: S73 (UniProt); PMID 9341202
